cep164 (ZFIN:ZDB-GENE-120821-1)
GO-CAM causal activity model. Organism: Danio rerio.

Annotated activities:
- cep164 acts causally upstream of or within DNA damage response [mutant phenotype: PMID 22863007]